Equation: dCMP + ATP = dCDP + ADP
Left side:
- dCMP [2'-deoxycytosine 5'-monophosphate(2−)]: CHEBI:57566; formula C9H12N3O7P, charge -2; SMILES Nc1ccn([C@H]2C[C@H](O)[C@@H](COP(=O)([O-])[O-])O2)c(=O)n1
- ATP [ATP(4−)]: CHEBI:30616; formula C10H12N5O13P3, charge -4; SMILES Nc1ncnc2c1ncn2[C@@H]1O[C@H](COP(=O)([O-])OP(=O)([O-])OP(=O)([O-])[O-])[C@@H](O)[C@H]1O
Right side:
- dCDP [dCDP(3−)]: CHEBI:58593; formula C9H12N3O10P2, charge -3; SMILES Nc1ccn([C@H]2C[C@H](O)[C@@H](COP(=O)([O-])OP(=O)([O-])[O-])O2)c(=O)n1
- ADP [ADP(3−)]: CHEBI:456216; formula C10H12N5O10P2, charge -3; SMILES Nc1ncnc2c1ncn2[C@@H]1O[C@H](COP(=O)([O-])OP(=O)([O-])[O-])[C@@H](O)[C@H]1O
Reaction SMILES (left to right): NC1=NC(=O)N([C@H]2C[C@H](O)[C@@H](COP(=O)([O-])[O-])O2)C=C1.NC1=NC=NC2=C1N=CN2[C@@H]1O[C@H](COP(=O)([O-])OP(=O)([O-])OP(=O)([O-])[O-])[C@@H](O)[C@H]1O>>[H][C@]1(COP(=O)([O-])OP(=O)([O-])[O-])O[C@@]([H])(N2C=CC(N)=NC2=O)C[C@@H]1O.NC1=NC=NC2=C1N=CN2[C@@H]1O[C@H](COP(=O)([O-])OP(=O)([O-])[O-])[C@@H](O)[C@H]1O
Status: approved, chemically balanced.
Specific form of: a 2'-deoxyribonucleoside 5'-phosphate + ATP = a 2'-deoxyribonucleoside 5'-diphosphate + ADP (RHEA:11216)

Enzymes curated in Swiss-Prot (596 proteins, 578 organisms):
- Arabidopsis thaliana (Mouse-ear cress): UMK3 (O04905; experimental; PMID:9576794); UMK2 (Q6NMK6; by sequence model); UMK1 (Q8VY84; by sequence model)
- Caenorhabditis elegans: C29F7.3 (O17622; experimental; PMID:19645718); F40F8.1 (Q20230; experimental; PMID:19645718)
- Dictyostelium discoideum (Social amoeba): pyrK (P20425; experimental; PMID:2156849)
- Escherichia coli (strain K12): cmk (P0A6I0; experimental; PMID:7836281, PMID:9126287)
- Homo sapiens (Human): AK4 (P27144; experimental; PMID:19766732); CMPK1 (P30085; by sequence model); CMPK2 (Q5EBM0; experimental; PMID:23416111); AK9 (Q5TCS8; experimental; PMID:23416111)
- Mycobacterium tuberculosis (strain ATCC 25618 / H37Rv): cmk (P9WPA9; experimental; PMID:19181797)
- Acaryochloris marina (strain MBIC 11017): panC/cmk (B0C6S1; by sequence model)
- Acholeplasma laidlawii (strain PG-8A): cmk (A9NGK9; by sequence model)
- Acidiphilium cryptum (strain JF-5): cmk (A5FUH7; by sequence model)
- Acinetobacter baumannii (strain AB0057): cmk (B7I530; by sequence model)
- Acinetobacter baumannii (strain AB307-0294): cmk (B7H3L0; by sequence model)
- Acinetobacter baumannii (strain ACICU): cmk (B2HZE4; by sequence model)
- Acinetobacter baumannii (strain ATCC 17978 / DSM 105126 / CIP 53.77 / LMG 1025 / NCDC KC755 / 5377): cmk (A3M504; by sequence model)
- Acinetobacter baumannii (strain AYE): cmk (B0VD21; by sequence model)
- Acinetobacter baumannii (strain SDF): cmk (B0VN00; by sequence model)
- Acinetobacter baylyi (strain ATCC 33305 / BD413 / ADP1): cmk (Q6F9Y6; by sequence model)
- Actinobacillus succinogenes (strain ATCC 55618 / DSM 22257 / CCUG 43843 / 130Z): cmk (A6VPL0; by sequence model)
- Aeromonas hydrophila subsp. hydrophila (strain ATCC 7966 / DSM 30187 / BCRC 13018 / CCUG 14551 / JCM 1027 / KCTC 2358 / NCIMB 9240 / NCTC 8049): cmk (A0KJ92; by sequence model)
- Aeromonas salmonicida (strain A449): cmk (A4SLS4; by sequence model)
- Aeropyrum pernix (strain ATCC 700893 / DSM 11879 / JCM 9820 / NBRC 100138 / K1): cmk (Q9YDD5)
- Afipia carboxidovorans (strain ATCC 49405 / DSM 1227 / KCTC 32145 / OM5) (Oligotropha carboxidovorans): cmk (B6JCN5; by sequence model)
- Agrobacterium fabrum (strain C58 / ATCC 33970) (Agrobacterium tumefaciens (strain C58)): cmk (Q8U8I9; by sequence model)
- Aliivibrio fischeri (strain ATCC 700601 / ES114) (Vibrio fischeri): cmk (Q5E3Z1; by sequence model)
- Aliivibrio fischeri (strain MJ11) (Vibrio fischeri): cmk (B5FG59; by sequence model)
- Aliivibrio salmonicida (strain LFI1238) (Vibrio salmonicida (strain LFI1238)): cmk (B6EIX9; by sequence model)
- Alkaliphilus metalliredigens (strain QYMF): cmk (A6TRG1; by sequence model)
- Alkaliphilus oremlandii (strain OhILAs) (Clostridium oremlandii (strain OhILAs)): cmk (A8MFE4; by sequence model)
- Anoxybacillus flavithermus (strain DSM 21510 / WK1): cmk (B7GHN1; by sequence model)
- Aquifex aeolicus (strain VF5): cmk (O67907; by sequence model)
- Archaeoglobus fulgidus (strain ATCC 49558 / DSM 4304 / JCM 9628 / NBRC 100126 / VC-16): cmk (O28379)
- Aster yellows witches'-broom phytoplasma (strain AYWB): cmk (Q2NIZ4; by sequence model)
- Azorhizobium caulinodans (strain ATCC 43989 / DSM 5975 / JCM 20966 / LMG 6465 / NBRC 14845 / NCIMB 13405 / ORS 571): cmk (A8IKN6; by sequence model)
- Azotobacter vinelandii (strain DJ / ATCC BAA-1303): cmk (C1DRR3; by sequence model)
- Bacillus anthracis: cmk (Q81SX6; by sequence model)
- Bacillus anthracis (strain A0248): cmk (C3P584; by sequence model)
- Bacillus anthracis (strain CDC 684 / NRRL 3495): cmk (C3L9G1; by sequence model)
- Bacillus cereus (strain 03BB102): cmk (C1EMZ4; by sequence model)
- Bacillus cereus (strain AH187): cmk (B7HL06; by sequence model)
- Bacillus cereus (strain AH820): cmk (B7JGY2; by sequence model)
- Bacillus cereus (strain ATCC 10987 / NRS 248): cmk (O05386; by sequence model)
- Bacillus cereus (strain ATCC 14579 / DSM 31 / CCUG 7414 / JCM 2152 / NBRC 15305 / NCIMB 9373 / NCTC 2599 / NRRL B-3711): cmk (Q81FS2; by sequence model)
- Bacillus cereus (strain B4264): cmk (B7HHQ0; by sequence model)
- Bacillus cereus (strain G9842): cmk (B7IP75; by sequence model)
- Bacillus cereus (strain Q1): cmk (B9IVL9; by sequence model)
- Bacillus cereus (strain ZK / E33L): cmk (Q63DN5; by sequence model)
- Bacillus cytotoxicus (strain DSM 22905 / CIP 110041 / 391-98 / NVH 391-98): cmk (A7GN34; by sequence model)
- Bacillus licheniformis (strain ATCC 14580 / DSM 13 / JCM 2505 / CCUG 7422 / NBRC 12200 / NCIMB 9375 / NCTC 10341 / NRRL NRS-1264 / Gibson 46): cmk (Q65I08; by sequence model)
- Bacillus mycoides (strain KBAB4) (Bacillus weihenstephanensis): cmk (A9VMA5; by sequence model)
- Bacillus pumilus (strain SAFR-032): cmk (A8FEM5; by sequence model)
- Bacillus subtilis (strain 168): cmk (P38493)
- Bacillus thuringiensis (strain Al Hakam): cmk (A0RBV2; by sequence model)
- Bacillus thuringiensis subsp. konkukian (strain 97-27): cmk (Q6HL58; by sequence model)
- Bacillus velezensis (strain DSM 23117 / BGSC 10A6 / LMG 26770 / FZB42) (Bacillus amyloliquefaciens subsp. plantarum): cmk (A7Z640; by sequence model)
- Bacteroides fragilis (strain ATCC 25285 / DSM 2151 / CCUG 4856 / JCM 11019 / LMG 10263 / NCTC 9343 / Onslow / VPI 2553 / EN-2): cmk (Q5L9K4; by sequence model)
- Bacteroides fragilis (strain YCH46): cmk (Q64PU2; by sequence model)
- Bacteroides thetaiotaomicron (strain ATCC 29148 / DSM 2079 / JCM 5827 / CCUG 10774 / NCTC 10582 / VPI-5482 / E50): cmk (Q8A626; by sequence model)
- Bartonella bacilliformis (strain ATCC 35685 / KC583 / Herrer 020/F12,63): cmk (A1UU99; by sequence model)
- Bartonella henselae (strain ATCC 49882 / DSM 28221 / CCUG 30454 / Houston 1) (Rochalimaea henselae): cmk (Q6G546; by sequence model)
- Bartonella quintana (strain Toulouse) (Rochalimaea quintana): cmk (Q6G0X4; by sequence model)
- Bartonella tribocorum (strain DSM 28219 / CCUG 45778 / CIP 105476 / IBS 506): cmk (A9ILM1; by sequence model)
- Bdellovibrio bacteriovorus (strain ATCC 15356 / DSM 50701 / NCIMB 9529 / HD100): cmk (Q6MP09; by sequence model)
- Beijerinckia indica subsp. indica (strain ATCC 9039 / DSM 1715 / NCIMB 8712): cmk (B2IKW6; by sequence model)
- Blochmanniella floridana: cmk (Q7VR42; by sequence model)
- Bordetella bronchiseptica (strain ATCC BAA-588 / NCTC 13252 / RB50) (Alcaligenes bronchisepticus): cmk (Q9RND6; by sequence model)
- Bordetella parapertussis (strain 12822 / ATCC BAA-587 / NCTC 13253): cmk (Q7W603; by sequence model)
- Bordetella pertussis (strain Tohama I / ATCC BAA-589 / NCTC 13251): cmk (Q7VZG1; by sequence model)
- Borrelia duttonii (strain Ly): cmk (B5RLK3; by sequence model)
- Borrelia garinii subsp. bavariensis (strain ATCC BAA-2496 / DSM 23469 / PBi) (Borreliella bavariensis): cmk2 (Q65ZV5; by sequence model); cmk1 (Q662N3; by sequence model)
- Borrelia hermsii (strain HS1 / DAH): cmk (B2RZJ4; by sequence model)
- Borrelia recurrentis (strain A1): cmk (B5RQV4; by sequence model)
- Borrelia turicatae (strain 91E135): cmk (A1QYS8; by sequence model)
- Borreliella afzelii (strain PKo) (Borrelia afzelii): cmk2 (Q0SM32; by sequence model); cmk1 (Q0SP35; by sequence model)
- Borreliella burgdorferi (strain ATCC 35210 / DSM 4680 / CIP 102532 / B31) (Borrelia burgdorferi): cmk1 (O51154; by sequence model); cmk2 (O51759)
- Borreliella burgdorferi (strain ZS7) (Borrelia burgdorferi): cmk (B7J161; by sequence model)
- Bos taurus (Bovine): AK4 (Q0VCP1; by similarity); CMPK1 (Q2KIW9; by sequence model)
- Bradyrhizobium diazoefficiens (strain JCM 10833 / BCRC 13528 / IAM 13628 / NBRC 14792 / USDA 110): cmk (Q89WF1; by sequence model)
- Bradyrhizobium sp. (strain ORS 278): cmk (A4YJJ2; by sequence model)
- Brucella abortus (strain 2308): cmk (Q2YPN5; by sequence model)
- Brucella abortus (strain S19): cmk (B2S7T1; by sequence model)
- Brucella abortus biovar 1 (strain 9-941): cmk (Q57FY7; by sequence model)
- Brucella canis (strain ATCC 23365 / NCTC 10854 / RM-666): cmk (A9M6N1; by sequence model)
- Brucella melitensis biotype 1 (strain ATCC 23456 / CCUG 17765 / NCTC 10094 / 16M): cmk (Q8YEG2; by sequence model)
- Brucella melitensis biotype 2 (strain ATCC 23457): cmk (C0RG91; by sequence model)
- Brucella ovis (strain ATCC 25840 / 63/290 / NCTC 10512): cmk (A5VMX5; by sequence model)
- Brucella suis (strain ATCC 23445 / NCTC 10510): cmk (B0CI46; by sequence model)
- Brucella suis biovar 1 (strain 1330): cmk (Q8G3C3; by sequence model)
- Buchnera aphidicola subsp. Baizongia pistaciae (strain Bp): cmk (P59580; by sequence model)
- Burkholderia ambifaria (strain ATCC BAA-244 / DSM 16087 / CCUG 44356 / LMG 19182 / AMMD) (Burkholderia cepacia (strain AMMD)): cmk (Q0BH92; by sequence model)
- Burkholderia ambifaria (strain MC40-6): cmk (B1YV34; by sequence model)
- Burkholderia cenocepacia (strain ATCC BAA-245 / DSM 16553 / LMG 16656 / NCTC 13227 / J2315 / CF5610) (Burkholderia cepacia (strain J2315)): cmk (B4EB41; by sequence model)
- Burkholderia cenocepacia (strain HI2424): cmk (A0K5M2; by sequence model)
- Burkholderia lata (strain ATCC 17760 / DSM 23089 / LMG 22485 / NCIMB 9086 / R18194 / 383): cmk (Q39IG0; by sequence model)
- Burkholderia mallei (strain ATCC 23344): cmk (Q62M26; by sequence model)
- Burkholderia mallei (strain NCTC 10229): cmk (A2S4R9; by sequence model)
- Burkholderia mallei (strain NCTC 10247): cmk (A3MHN9; by sequence model)
- Burkholderia mallei (strain SAVP1): cmk (A1V6M2; by sequence model)
- Burkholderia multivorans (strain ATCC 17616 / 249): cmk (A9ADV5; by sequence model)
- Burkholderia orbicola (strain AU 1054): cmk (Q1BY27; by sequence model)
- Burkholderia orbicola (strain MC0-3): cmk (B1JXS0; by sequence model)
- Burkholderia pseudomallei (strain 1106a): cmk (A3NXX0; by sequence model)
- Burkholderia pseudomallei (strain 668): cmk (A3NC31; by sequence model)
- Burkholderia pseudomallei (strain K96243): cmk (Q63S05; by sequence model)
- Burkholderia thailandensis (strain ATCC 700388 / DSM 13276 / CCUG 48851 / CIP 106301 / E264): cmk (Q2SY25; by sequence model)
- Burkholderia vietnamiensis (strain G4 / LMG 22486) (Burkholderia cepacia (strain R1808)): cmk (A4JCH5; by sequence model)
- Caldanaerobacter subterraneus subsp. tengcongensis (strain DSM 15242 / JCM 11007 / NBRC 100824 / MB4) (Thermoanaerobacter tengcongensis): cmk (Q8RA78; by sequence model)
- Caldicellulosiruptor bescii (strain ATCC BAA-1888 / DSM 6725 / KCTC 15123 / Z-1320) (Anaerocellum thermophilum): cmk (B9MRX1; by sequence model)
- Caldicellulosiruptor saccharolyticus (strain ATCC 43494 / DSM 8903 / Tp8T 6331): cmk (A4XKN9; by sequence model)
- Carboxydothermus hydrogenoformans (strain ATCC BAA-161 / DSM 6008 / Z-2901): cmk (Q3AAT8; by sequence model)
- Caulobacter sp. (strain K31): cmk (B0T271; by sequence model)
- Caulobacter vibrioides (strain ATCC 19089 / CIP 103742 / CB 15) (Caulobacter crescentus): cmk (Q9A2H3; by sequence model)
- Caulobacter vibrioides (strain NA1000 / CB15N) (Caulobacter crescentus): cmk (B8H6A7; by sequence model)
- Cereibacter sphaeroides (strain ATCC 17023 / DSM 158 / JCM 6121 / CCUG 31486 / LMG 2827 / NBRC 12203 / NCIMB 8253 / ATH 2.4.1.) (Rhodobacter sphaeroides): cmk (Q9X4E0; by sequence model)
- Cereibacter sphaeroides (strain KD131 / KCTC 12085) (Rhodobacter sphaeroides): cmk (B9KU94; by sequence model)
- Chlamydia abortus (strain DSM 27085 / S26/3) (Chlamydophila abortus): cmk (Q5L6U2; by sequence model)
- Chlamydia caviae (strain ATCC VR-813 / DSM 19441 / 03DC25 / GPIC) (Chlamydophila caviae): cmk (Q824H2; by sequence model)
- Chlamydia felis (strain Fe/C-56) (Chlamydophila felis): cmk (Q253D3; by sequence model)
- Chlamydia muridarum (strain MoPn / Nigg): cmk (Q9PJU0; by sequence model)
- Chlamydia pneumoniae (Chlamydophila pneumoniae): cmk (Q9Z7Y5; by sequence model)
- Chlamydia trachomatis serovar A (strain ATCC VR-571B / DSM 19440 / HAR-13): cmk (Q3KLP6; by sequence model)
- Chlamydia trachomatis serovar D (strain ATCC VR-885 / DSM 19411 / UW-3/Cx): cmk (O84458; by sequence model)
- Chlamydia trachomatis serovar L2 (strain ATCC VR-902B / DSM 19102 / 434/Bu): cmk (B0B825; by sequence model)
- Chlamydia trachomatis serovar L2b (strain UCH-1/proctitis): cmk (B0BC90; by sequence model)
- Chlorobaculum tepidum (strain ATCC 49652 / DSM 12025 / NBRC 103806 / TLS) (Chlorobium tepidum): cmk (Q8KFN6; by sequence model)
- Chloroflexus aggregans (strain MD-66 / DSM 9485): cmk (B8GA54; by sequence model)
- Chloroherpeton thalassium (strain ATCC 35110 / GB-78): cmk (B3QSU1; by sequence model)
- Chromobacterium violaceum (strain ATCC 12472 / DSM 30191 / JCM 1249 / CCUG 213 / NBRC 12614 / NCIMB 9131 / NCTC 9757 / MK): cmk (Q7NTK7; by sequence model)
- Citrifermentans bemidjiense (strain ATCC BAA-1014 / DSM 16622 / JCM 12645 / Bem) (Geobacter bemidjiensis): cmk (B5E9T0; by sequence model)
- Citrobacter koseri (strain ATCC BAA-895 / CDC 4225-83 / SGSC4696): cmk (A8AIH4; by sequence model)
- Clostridioides difficile (strain 630) (Peptoclostridium difficile): cmk (Q187C4; by sequence model)
- Clostridium acetobutylicum (strain ATCC 824 / DSM 792 / JCM 1419 / IAM 19013 / LMG 5710 / NBRC 13948 / NRRL B-527 / VKM B-1787 / 2291 / W): cmk (Q97I08; by sequence model)
- Clostridium botulinum (strain ATCC 19397 / Type A): cmk (A7FUL8; by sequence model)
- Clostridium botulinum (strain Hall / ATCC 3502 / NCTC 13319 / Type A): cmk (A5I2T0; by sequence model)
- Clostridium botulinum (strain Kyoto / Type A2): cmk (C1FNU7; by sequence model)
- Clostridium botulinum (strain Langeland / NCTC 10281 / Type F): cmk (A7GE53; by sequence model)
- Clostridium botulinum (strain Loch Maree / Type A3): cmk (B1KSB1; by sequence model)
- Clostridium botulinum (strain Okra / Type B1): cmk (B1IM76; by sequence model)
- Clostridium perfringens (strain 13 / Type A): cmk (Q8XLF7; by sequence model)
- Clostridium perfringens (strain ATCC 13124 / DSM 756 / JCM 1290 / NCIMB 6125 / NCTC 8237 / Type A): cmk (Q0TRF4; by sequence model)
- Clostridium perfringens (strain SM101 / Type A): cmk (Q0STT4; by sequence model)
- Clostridium tetani (strain Massachusetts / E88): cmk (Q895G1; by sequence model)
- Colwellia psychrerythraea (strain 34H / ATCC BAA-681) (Vibrio psychroerythus): cmk (Q482G4; by sequence model)
- Corynebacterium diphtheriae (strain ATCC 700971 / NCTC 13129 / Biotype gravis): cmk (Q6NHE2; by sequence model)
- Corynebacterium efficiens (strain DSM 44549 / YS-314 / AJ 12310 / JCM 11189 / NBRC 100395): cmk (Q8FTK6; by sequence model)
- Corynebacterium glutamicum (strain ATCC 13032 / DSM 20300 / JCM 1318 / BCRC 11384 / CCUG 27702 / LMG 3730 / NBRC 12168 / NCIMB 10025 / NRRL B-2784 / 534): cmk (Q8NQK7; by sequence model)
- Coxiella burnetii (strain RSA 493 / Nine Mile phase I): cmk (Q83E10; by sequence model)
- Cupriavidus metallidurans (strain ATCC 43123 / DSM 2839 / NBRC 102507 / CH34) (Ralstonia metallidurans): cmk (Q1LQG9; by sequence model)
- Cupriavidus necator (strain ATCC 17699 / DSM 428 / KCTC 22496 / NCIMB 10442 / H16 / Stanier 337) (Ralstonia eutropha): cmk (Q0KDH7; by sequence model)
- Cupriavidus pinatubonensis (strain JMP 134 / LMG 1197) (Cupriavidus necator (strain JMP 134)): cmk (Q46Y52; by sequence model)
- Cupriavidus taiwanensis (strain DSM 17343 / BCRC 17206 / CCUG 44338 / CIP 107171 / LMG 19424 / R1) (Ralstonia taiwanensis (strain LMG 19424)): cmk (B3R370; by sequence model)
- Cutibacterium acnes (strain DSM 16379 / KPA171202) (Propionibacterium acnes): cmk (Q6A8F7; by sequence model)
- Cytophaga hutchinsonii (strain ATCC 33406 / DSM 1761 / CIP 103989 / NBRC 15051 / NCIMB 9469 / D465): cmk (Q11YY6; by sequence model)
- Danio rerio (Zebrafish) (Brachydanio rerio): cmpk (Q7ZWE9; by sequence model)
- Deinococcus deserti (strain DSM 17065 / CIP 109153 / LMG 22923 / VCD115): cmk (C1CZK3; by sequence model)
- Deinococcus geothermalis (strain DSM 11300 / CIP 105573 / AG-3a): cmk (Q1IW70; by sequence model)
- Deinococcus radiodurans (strain ATCC 13939 / DSM 20539 / JCM 16871 / CCUG 27074 / LMG 4051 / NBRC 15346 / NCIMB 9279 / VKM B-1422 / R1): cmk (Q9RRE9; by sequence model)
- Desulfitobacterium hafniense (strain DSM 10664 / DCB-2): cmk (B8G2Q5; by sequence model)
- Desulfitobacterium hafniense (strain Y51): cmk (Q24V96; by sequence model)
- Desulforamulus reducens (strain ATCC BAA-1160 / DSM 100696 / MI-1) (Desulfotomaculum reducens): cmk (A4J3N3; by sequence model)
- Desulfurococcus amylolyticus (strain DSM 18924 / JCM 16383 / VKM B-2413 / 1221n) (Desulfurococcus kamchatkensis): cmk (B8D5U4; by sequence model)
- Dichelobacter nodosus (strain VCS1703A): cmk (A5EWQ0; by sequence model)
- Dinoroseobacter shibae (strain DSM 16493 / NCIMB 14021 / DFL 12): cmk (A8LSF1; by sequence model)
- Edwardsiella ictaluri (strain 93-146): cmk (C5BBS1; by sequence model)
- Encephalitozoon cuniculi (strain GB-M1) (Microsporidian parasite): ECU03_1270 (Q8SS83)
- Enterobacter sp. (strain 638): cmk (A4W8S9; by sequence model)
- Enterococcus faecalis (strain ATCC 700802 / V583): cmk (Q834T6; by sequence model)
- Enterocytozoon bieneusi (strain H348) (Microsporidian parasite): EBI_26854 (B7XIW9)
- Erwinia tasmaniensis (strain DSM 17950 / CFBP 7177 / CIP 109463 / NCPPB 4357 / Et1/99): cmk (B2VC78; by sequence model)
- Escherichia coli (strain 55989 / EAEC): cmk (B7LDA2; by sequence model)
- Escherichia coli (strain ATCC 8739 / DSM 1576 / NBRC 3972 / NCIMB 8545 / WDCM 00012 / Crooks): cmk (B1IW21; by sequence model)
- Escherichia coli (strain K12 / DH10B): cmk (B1X850; by sequence model)
- Escherichia coli (strain K12 / MC4100 / BW2952): cmk (C4ZQ36; by sequence model)
- Escherichia coli (strain SE11): cmk (B6I8Y2; by sequence model)
- Escherichia coli (strain SMS-3-5 / SECEC): cmk (B1LJV3; by sequence model)
- Escherichia coli (strain UTI89 / UPEC): cmk (Q1RDU8; by sequence model)
- Escherichia coli O127:H6 (strain E2348/69 / EPEC): cmk (B7UMZ6; by sequence model)
- Escherichia coli O139:H28 (strain E24377A / ETEC): cmk (A7ZJZ9; by sequence model)
- Escherichia coli O157:H7: cmk (P0A6I2)
- Escherichia coli O157:H7 (strain EC4115 / EHEC): cmk (B5YT44; by sequence model)
- Escherichia coli O17:K52:H18 (strain UMN026 / ExPEC): cmk (B7NAQ9; by sequence model)
- Escherichia coli O1:K1 / APEC: cmk (A1A9I7; by sequence model)
- Escherichia coli O45:K1 (strain S88 / ExPEC): cmk (B7MHL9; by sequence model)
- Escherichia coli O6:H1 (strain CFT073 / ATCC 700928 / UPEC): cmk (P0A6I1)
- Escherichia coli O6:K15:H31 (strain 536 / UPEC): cmk (Q0TJE3; by sequence model)
- Escherichia coli O7:K1 (strain IAI39 / ExPEC): cmk (B7NM64; by sequence model)
- Escherichia coli O8 (strain IAI1): cmk (B7M839; by sequence model)
- Escherichia coli O81 (strain ED1a): cmk (B7MS25; by sequence model)
- Escherichia coli O9:H4 (strain HS): cmk (A7ZYL3; by sequence model)
- Escherichia fergusonii (strain ATCC 35469 / DSM 13698 / CCUG 18766 / IAM 14443 / JCM 21226 / LMG 7866 / NBRC 102419 / NCTC 12128 / CDC 0568-73): cmk (B7LN72; by sequence model)
- Exiguobacterium artemiae (strain DSM 17290 / CCUG 55495 / CIP 109462 / JCM 13490 / 255-15) (Exiguobacterium sibiricum): cmk (B1YI33; by sequence model)
- Exiguobacterium sp. (strain ATCC BAA-1283 / AT1b): cmk (C4L6M0; by sequence model)
- Fervidobacterium nodosum (strain ATCC 35602 / DSM 5306 / Rt17-B1): cmk (A7HME6; by sequence model)
- Flavobacterium johnsoniae (strain ATCC 17061 / DSM 2064 / JCM 8514 / BCRC 14874 / CCUG 350202 / NBRC 14942 / NCIMB 11054 / UW101) (Cytophaga johnsonae): cmk (A5FG91; by sequence model)
- Flavobacterium psychrophilum (strain ATCC 49511 / DSM 21280 / CIP 103535 / JIP02/86): cmk (A6H0A6; by sequence model)
- Fusobacterium nucleatum subsp. nucleatum (strain ATCC 25586 / DSM 15643 / BCRC 10681 / CIP 101130 / JCM 8532 / KCTC 2640 / LMG 13131 / VPI 4355): cmk (Q8RII8; by sequence model)
- Gallus gallus (Chicken): CMPK (Q5ZKE7; by sequence model)
- Geobacillus kaustophilus (strain HTA426): cmk (Q5KXS4; by sequence model)
- Geobacillus sp. (strain WCH70): cmk (C5D3G6; by sequence model)
- Geobacillus thermodenitrificans (strain NG80-2): cmk (A4IQA8; by sequence model)
- Geobacter sp. (strain M21): cmk (C6E2B2; by sequence model)
- Geobacter sulfurreducens (strain ATCC 51573 / DSM 12127 / PCA): cmk (Q749Y7; by sequence model)
- Gloeobacter violaceus (strain ATCC 29082 / PCC 7421): panC/cmk (Q7NJM6; by sequence model)
- Granulibacter bethesdensis (strain ATCC BAA-1260 / CGDNIH1): cmk (Q0BQI0; by sequence model)
- Haemophilus ducreyi (strain 35000HP / ATCC 700724): cmk (Q7VLS0; by sequence model)
- Haemophilus influenzae (strain ATCC 51907 / DSM 11121 / KW20 / Rd): cmk1 (P43892; by sequence model); cmk2 (P43893; by sequence model)
- Halalkalibacterium halodurans (strain ATCC BAA-125 / DSM 18197 / FERM 7344 / JCM 9153 / C-125) (Bacillus halodurans): cmk (Q9RC80; by sequence model)
- Haloarcula marismortui (strain ATCC 43049 / DSM 3752 / JCM 8966 / VKM B-1809) (Halobacterium marismortui): cmk (Q5UXH0; by sequence model)
- Halobacterium salinarum (strain ATCC 29341 / DSM 671 / R1): cmk (B0R685; by sequence model)
- Halobacterium salinarum (strain ATCC 700922 / JCM 11081 / NRC-1) (Halobacterium halobium): cmk (Q9HPA5; by sequence model)
- Haloquadratum walsbyi (strain DSM 16790 / HBSQ001): cmk (Q18GM4; by sequence model)
- Halorubrum lacusprofundi (strain ATCC 49239 / DSM 5036 / JCM 8891 / ACAM 34): cmk (B9LPV4; by sequence model)
- Herpetosiphon aurantiacus (strain ATCC 23779 / DSM 785 / 114-95): cmk (A9B5Y6; by sequence model)
- Hydrogenobaculum sp. (strain Y04AAS1): cmk (B4U600; by sequence model)
- Ignicoccus hospitalis (strain KIN4/I / DSM 18386 / JCM 14125): cmk (A8AAI6; by sequence model)
- Klebsiella pneumoniae subsp. pneumoniae (strain ATCC 700721 / MGH 78578): cmk (A6T702; by sequence model)
- Klebsiella variicola (strain 342) (Klebsiella pneumoniae): cmk (B5XY86; by sequence model)
- Lactiplantibacillus plantarum (strain ATCC BAA-793 / NCIMB 8826 / WCFS1) (Lactobacillus plantarum): cmk (Q88VZ4; by sequence model)
- Lactobacillus gasseri (strain ATCC 33323 / DSM 20243 / BCRC 14619 / CIP 102991 / JCM 1131 / KCTC 3163 / NCIMB 11718 / NCTC 13722 / AM63): cmk (Q043U2; by sequence model)
- Lactobacillus johnsonii (strain CNCM I-12250 / La1 / NCC 533): cmk (Q74JL8; by sequence model)
- Lactococcus lactis subsp. cremoris (strain MG1363): cmk (A2RJ85; by sequence model)
- Lactococcus lactis subsp. cremoris (strain SK11): cmk (Q02XH5; by sequence model)
- Lactococcus lactis subsp. lactis (strain IL1403) (Streptococcus lactis): cmk (Q9CEY1; by sequence model)
- Lawsonia intracellularis (strain PHE/MN1-00): cmk (Q1MPW3; by sequence model)
- Leifsonia xyli subsp. xyli (strain CTCB07): cmk (Q6AGF7; by sequence model)
- Leptospira borgpetersenii serovar Hardjo-bovis (strain JB197): cmk (Q04U41; by sequence model)
- Leptospira borgpetersenii serovar Hardjo-bovis (strain L550): cmk (Q04ZI4; by sequence model)
- Leptospira interrogans serogroup Icterohaemorrhagiae serovar Lai (strain 56601): cmk (Q8F6P4; by sequence model)
- Leuconostoc citreum (strain KM20): cmk (B1MYB3; by sequence model)
- Leuconostoc mesenteroides subsp. mesenteroides (strain ATCC 8293 / DSM 20343 / BCRC 11652 / CCM 1803 / JCM 6124 / NCDO 523 / NBRC 100496 / NCIMB 8023 / NCTC 12954 / NRRL B-1118 / 37Y): cmk (Q03WN2; by sequence model)
- Ligilactobacillus salivarius (strain UCC118) (Lactobacillus salivarius): cmk (Q1WTS4; by sequence model)
- Limosilactobacillus fermentum (strain NBRC 3956 / LMG 18251) (Lactobacillus fermentum): cmk (B2GC33; by sequence model)
- Limosilactobacillus reuteri (strain DSM 20016) (Lactobacillus reuteri): cmk (A5VJK2; by sequence model)
- Limosilactobacillus reuteri subsp. reuteri (strain JCM 1112) (Lactobacillus reuteri): cmk (B2G716; by sequence model)
- Listeria innocua serovar 6a (strain ATCC BAA-680 / CLIP 11262): cmk (Q92A69; by sequence model)
- Listeria monocytogenes serotype 4a (strain HCC23): cmk (B8DBY7; by sequence model)
- Listeria monocytogenes serotype 4b (strain CLIP80459): cmk (C1KWN9; by sequence model)
- Listeria monocytogenes serotype 4b (strain F2365): cmk (Q71Y76; by sequence model)
- Listeria monocytogenes serovar 1/2a (strain ATCC BAA-679 / EGD-e): cmk (Q8Y5W6; by sequence model)
- Listeria welshimeri serovar 6b (strain ATCC 35897 / DSM 20650 / CCUG 15529 / CIP 8149 / NCTC 11857 / SLCC 5334 / V8): cmk (A0AK51; by sequence model)
- Lysinibacillus sphaericus (strain C3-41): cmk (B1HT93; by sequence model)
- Macrococcoides caseolyticum (strain JCSC5402) (Macrococcus caseolyticus): cmk (B9E6L7; by sequence model)
- Magnetococcus marinus (strain ATCC BAA-1437 / JCM 17883 / MC-1): cmk (A0L407; by sequence model)
- Mannheimia succiniciproducens (strain KCTC 0769BP / MBEL55E): cmk (Q65SH6; by sequence model)
- Maridesulfovibrio salexigens (strain ATCC 14822 / DSM 2638 / NCIMB 8403 / VKM B-1763) (Desulfovibrio salexigens): cmk (C6BVN3; by sequence model)
- Marinomonas sp. (strain MWYL1): cmk (A6VZ89; by sequence model)
- Mesomycoplasma hyopneumoniae (strain 232) (Mycoplasma hyopneumoniae): cmk (Q601X7; by sequence model)
- Mesomycoplasma hyopneumoniae (strain 7448) (Mycoplasma hyopneumoniae): cmk (Q4A8U3; by sequence model)
- Mesomycoplasma hyopneumoniae (strain J / ATCC 25934 / NCTC 10110) (Mycoplasma hyopneumoniae): cmk (Q4AAR2; by sequence model)
- Mesoplasma florum (strain ATCC 33453 / NBRC 100688 / NCTC 11704 / L1) (Acholeplasma florum): cmk (Q6F1R8; by sequence model)
- Mesorhizobium japonicum (strain LMG 29417 / CECT 9101 / MAFF 303099) (Mesorhizobium loti (strain MAFF 303099)): cmk (Q98CC2; by sequence model)
- Methanobrevibacter smithii (strain ATCC 35061 / DSM 861 / OCM 144 / PS): cmk (A5UL61; by sequence model)
- Methanocaldococcus jannaschii (strain ATCC 43067 / DSM 2661 / JAL-1 / JCM 10045 / NBRC 100440) (Methanococcus jannaschii): cmk (Q58071)
- Methanocella arvoryzae (strain DSM 22066 / NBRC 105507 / MRE50): cmk (Q0W1W1; by sequence model)
- Methanococcoides burtonii (strain DSM 6242 / NBRC 107633 / OCM 468 / ACE-M): cmk (Q12ZS5; by sequence model)
- Methanococcus aeolicus (strain ATCC BAA-1280 / DSM 17508 / OCM 812 / Nankai-3): cmk (A6UW32; by sequence model)
- Methanococcus maripaludis (strain C5 / ATCC BAA-1333): cmk (A4FYK1; by sequence model)
- Methanococcus maripaludis (strain C6 / ATCC BAA-1332): cmk (A9A698; by sequence model)
- Methanococcus maripaludis (strain C7 / ATCC BAA-1331): cmk (A6VJT1; by sequence model)
- Methanococcus maripaludis (strain DSM 14266 / JCM 13030 / NBRC 101832 / S2 / LL): cmk (Q6LZK1; by sequence model)
- Methanococcus vannielii (strain ATCC 35089 / DSM 1224 / JCM 13029 / OCM 148 / SB): cmk (A6USC1; by sequence model)
- Methanocorpusculum labreanum (strain ATCC 43576 / DSM 4855 / Z): cmk (A2SPM8; by sequence model)
- Methanoculleus marisnigri (strain ATCC 35101 / DSM 1498 / JR1): cmk (A3CT23; by sequence model)
- Methanopyrus kandleri (strain AV19 / DSM 6324 / JCM 9639 / NBRC 100938): cmk (Q8TZB3; by sequence model)
- Methanoregula boonei (strain DSM 21154 / JCM 14090 / 6A8): cmk (A7I5R5; by sequence model)
- Methanosarcina acetivorans (strain ATCC 35395 / DSM 2834 / JCM 12185 / C2A): cmk (Q8TRR6; by sequence model)
- Methanosarcina barkeri (strain Fusaro / DSM 804): cmk (Q46GC2; by sequence model)
- Methanosarcina mazei (strain ATCC BAA-159 / DSM 3647 / Goe1 / Go1 / JCM 11833 / OCM 88) (Methanosarcina frisia): cmk (Q8PV21)
- Methanosphaera stadtmanae (strain ATCC 43021 / DSM 3091 / JCM 11832 / MCB-3): cmk (Q2NFY4; by sequence model)
- Methanosphaerula palustris (strain ATCC BAA-1556 / DSM 19958 / E1-9c): cmk (B8GKF9; by sequence model)
- Methanospirillum hungatei JF-1 (strain ATCC 27890 / DSM 864 / NBRC 100397 / JF-1): cmk (Q2FTU1; by sequence model)
- Methanothermobacter thermautotrophicus (strain ATCC 29096 / DSM 1053 / JCM 10044 / NBRC 100330 / Delta H) (Methanobacterium thermoautotrophicum): cmk (O26138)
- Methanothrix thermoacetophila (strain DSM 6194 / JCM 14653 / NBRC 101360 / PT) (Methanosaeta thermophila): cmk (A0B9U5; by sequence model)
- Methylobacterium sp. (strain 4-46): cmk (B0UC53; by sequence model)
- Methylocella silvestris (strain DSM 15510 / CIP 108128 / LMG 27833 / NCIMB 13906 / BL2): cmk (B8EN73; by sequence model)
- Methylococcus capsulatus (strain ATCC 33009 / NCIMB 11132 / Bath): cmk (Q608S6; by sequence model)
- Mus musculus (Mouse): Ak9 (G3UYQ4; by similarity); Cmpk2 (Q3U5Q7); Cmpk1 (Q9DBP5; by sequence model); Ak4 (Q9WUR9; by similarity)

Enzyme classification: EC 2.7.4.14, UMP/CMP kinase; EC 2.7.4.25, (d)CMP kinase
Gene Ontology function: GO:0036431 dCMP kinase activity
Cross-references: EcoCyc RXN-7913; MetaCyc RXN-7913; KEGG R01665
Rhea entry RHEA:25094. (part 1 of 2)
